Text mining of the figure suggests these Homo sapiens genes: INPP4B, PTEN, PDK1, TSC1, MLST8, TSC2, MTOR, DEPTOR, RICTOR, RHEB
Text mining of the figure suggests these Mus musculus genes: Inpp4b, Pten, Pdk1, Tsc1, Mlst8, Tsc2, Mtor, Deptor, Rictor, Rheb

Caption: Schematic illustration of the PI3K/AKT/mTOR/NFκB Pathway. Dashed arrows indicate indirect activation of nuclear factor-κ light chain enhancer of activated B cells (NFκB) by PI3K, AKT and mTOR.
Paper: PI3K-AKT-mTOR and NFκB Pathways in Ovarian Cancer: Implications for Targeted Therapeutics. Alia Ghoneum, et al. Cancers (Basel). 2019 Jul;11(7):949. PMC6679095, F2
Pathway figure: The PI3K/AKT/mTOR/NFKB Pathway
